FAM85B (Homo sapiens): relations recorded in Comparative Toxicogenomics Database

FAM85B is affected by Aflatoxin B2 alpha [PMID 30157460].